Pathway figure: Metabolic pathway influenced by patulin and Protein interaction network of Kcr proteins
Paper: The Response of Rhodotorula mucilaginosa to Patulin Based on Lysine Crotonylation. Qiya Yang, et al. Front Microbiol. 2018;9:2025. PMC6129574, FIGURE 5
Automatic matches of the figure's words to Homo sapiens gene names (unchecked): IDH2, SQSTM1, ACP1, AAT2, CUL3, PPT1, CPA2, SKP1, TAL1, FES, UBA2, SEC63, RPN1, RPN2, TPI1, SLA2, CPS1, PGK1, CLU, CAP2, TEF, RPL32, RPL28, RPL37A, RET, RPL30, VPS35, RPL3, RPS15, RPL38, MEST, NUCLEOLIN, RPS20, MRT4, HAS1, RPF2, UTP23, RPF1, NOB1, SRM, RPL9, FPR3, RPL29, RPS2, NOG, EMG1

Caption: The metabolic pathway influenced by patulin and Protein interaction network of Kcr proteins. (A) Lysine crotonylation of metabolic enzymes identified by MS based proteomics in TCA cycle. (B) Protein interaction network of TCA cycle. (C) Protein interaction network of Kcr proteins. Size of the node represent different number of modification sites. Different colors represent differential regulated type: up-regulated protein (red); down-regulated protein (green); up-regulated and down-regulated protein (yellow); no differential expressed protein (light blue).
